GUCY1A2: innate immunity interactions
Curated in InnateDB. Organism: Homo sapiens.

- ERBB2IP physically interacts with GUCY1A2 (physical interaction). peptide array, PMID 15123239; unspecified method, PMID 15123239
- SNTA1 physically interacts with GUCY1A2 (physical interaction). peptide array, PMID 15123239; unspecified method, PMID 15123239